Reaction: CTP + 1,2-ditetradecanoyl-sn-glycerol 3-phosphate = diphosphate + CDP-1,2-ditetradecanoylglycerol
Not balanced or not checked.
Compounds:
- CTP (MNXM1103718; chebi:37563), C9H12N3O14P3, charge -4, SMILES NC1=NC(=O)N([C@@H]2O[C@H](COP(=O)([O-])OP(=O)([O-])OP(=O)([O-])[O-])[C@@H](O)[C@H]2O)C=C1
- 1,2-ditetradecanoyl-sn-glycerol 3-phosphate (MNXM737416; seedM:cpd15522)
- diphosphate (MNXM11; chebi:33019), HO7P2, charge -3, SMILES [H]OP(=O)([O-])OP(=O)([O-])[O-]
- CDP-1,2-ditetradecanoylglycerol (MNXM736330; seedM:cpd15423)

The same reaction in each source database:
- ModelSEED: CTP + 1,2-ditetradecanoyl-sn-glycerol 3-phosphate = PPi + H+ + CDP-1,2-ditetradecanoylglycerol

Names: CDP-diacylglycerol synthetase (n-C14:0); DASYN140; phosphatidate cytidylyltransferase
EC numbers: 2.7.7.41 (phosphatidate cytidylyltransferase)
Source identifiers: ModelSEED rxn08307
MetaNetX MNXR153303
